CPD-17400 (cpd37118) in ModelSEED biochemistry

formula C20H37O2R, charge 0; SMILES *C(=O)CCCCCCCCC/C=C\C[C@H](O)CCCCCC

Synonyms: a [glycerolipid]-(11Z)-14R-hydroxy-docosenoate; a [glycerolipid]-lesquerolate

MetaCyc CPD-17400

Formed in:
- O2 + 2 H+ + 2 FERROCYTOCHROME-B5 + CPD-17404 <=> H2O + 2 FERRICYTOCHROME-B5 + CPD-17400 (rxn41445, EC 1.14.18.4)
- H+ + RH + lesqueroloyl-CoA <=> CoA + CPD-17400 (rxn46138)
Consumed in:
- O2 + 2 H+ + 2 FERROCYTOCHROME-B5 + CPD-17400 <=> 2 H2O + 2 FERRICYTOCHROME-B5 + CPD-17399 (rxn46979)